PLCG1-AS1 (Homo sapiens): relations recorded in Comparative Toxicogenomics Database

PLCG1-AS1 is affected by sodium arsenite [PMID 34032870].